Organism: Histophilus somni (strain 2336) (Haemophilus somnus)

Sub-pathway: AMP from ADP
Step 1 of 1: Adenylate kinase, gene adk (HSM_0988), UniProt B0UT69, EC 2.7.4.3
  AMP + ATP = 2 ADP [RHEA:12973]
  Location: Cytoplasm
  Evidence for the pathway: by sequence model

Sub-pathway: AMP from adenine
Step 1 of 1: Adenine phosphoribosyltransferase, gene apt (HSM_0362), UniProt B0UWQ8, EC 2.4.2.7
  AMP + diphosphate = 5-phospho-alpha-D-ribose 1-diphosphate + adenine [RHEA:16609]
  Location: Cytoplasm
  Function: Catalyzes a salvage reaction resulting in the formation of AMP, that is energically less costly than de novo synthesis.
  Evidence for the pathway: by sequence model

Pathway: AMP biosynthesis via salvage pathway (purine metabolism) in Histophilus somni (strain 2336) (Haemophilus somnus).
